# phthiocerol/phenolphthiocerol synthesis type-I polyketide synthase C
KEGG ortholog K12442
Symbol: ppsC
EC: 2.3.1.292

Functional classification:
KEGG Orthology (KO) > Brite Hierarchies > Protein families: metabolism > Lipid biosynthesis proteins
KEGG Orthology (KO) > Brite Hierarchies > Protein families: metabolism > Polyketide biosynthesis proteins
Enzymes > 2. Transferases > 2.3  Acyltransferases > 2.3.1  Transferring groups other than aminoacyl groups > 2.3.1.292  (phenol)carboxyphthiodiolenone synthase
Lipid biosynthesis proteins > Polyketide synthase > Modular PKS
Polyketide biosynthesis proteins > Polyketide synthase (PKS) > Modular type I PKS > cis-AT PKS > Phthiocerol / Phenolphthiocerol PKS

Genes in model organisms:
Mycobacterium tuberculosis H37Rv: ppsC

Cross-references:
COG: COG3321

References:
Trivedi OA et al. Dissecting the mechanism and assembly of a complex virulence mycobacterial lipid. Mol Cell 17:631-43 (2005) PMID:15749014
